1,2-Diacyl-sn-glycerol dioctadec-11-enoyl (cpd15312) in ModelSEED biochemistry

formula C39H72O5, charge 0, mass 620.0

BiGG 12dgr181

Formed in:
- 1,2-Diacyl-sn-glycerol dioctadec-11-enoyl [outside] <=> 1,2-Diacyl-sn-glycerol dioctadec-11-enoyl [inside] (rxn07918)
- H2O + 1,2-dioctadec-11-enoyl-sn-glycerol 3-phosphate <=> Phosphate + H+ + 1,2-Diacyl-sn-glycerol dioctadec-11-enoyl (rxn09068, EC 3.1.3.4)
- kdo2-lipid a + phosphatidylethanolamine dioctadec-11-enoyl <=> 1,2-Diacyl-sn-glycerol dioctadec-11-enoyl + phosphoethanolamine KDO(2)-lipid (A) (rxn09083)
Consumed in:
- ATP + 1,2-Diacyl-sn-glycerol dioctadec-11-enoyl <=> ADP + 1,2-dioctadec-11-enoyl-sn-glycerol 3-phosphate (rxn08300, EC 2.7.1.107)